Regulation of cell-cell adhesion enabled by appb Drer
GO-CAM causal activity model. Organism: Danio rerio.

Activities:
1. activity of appb [mutant phenotype: PMID 32576936]
   is causally upstream of or within regulation of cell-cell adhesion [mutant phenotype: PMID 32576936]

Gene products: appb